A KEGG organism pathway
Organism: Homo sapiens (human) (Eukaryotes > Animals > Mammals > Primates)

Interactions and regulation:
  TNF activates TNFRSF1A.
  TNFRSF1A activates TRADD.
  TNFRSF1A dissociates from BAG4.
  TRAF2/TRAF5 activates MAP3K7, MAP3K14 and BIRC2/BIRC3.
  BIRC2/BIRC3 ubiquitinates RIPK1.
  RIPK1 activates IKBKG.
  MAP3K7 phosphorylates MAP2K7/MAP2K4, MAP2K3/MAP2K6 and IKBKB.
  MAP2K3/MAP2K6 phosphorylates MAPK14 group (MAPK14, MAPK11, MAPK13, MAPK12).
  MAPK14 group activates CEBPB.
  MAPK14 group acts indirectly on RPS6KA4/RPS6KA5.
  RPS6KA4/RPS6KA5 activates CREB3 group (CREB3, CREB1, ATF2, ATF6B, CREB3L4, ATF4, CREB3L2, CREB3L3, CREB3L1, CREB5).
  MAP2K7/MAP2K4 phosphorylates MAPK8/MAPK9/MAPK10.
  MAPK8/MAPK9/MAPK10 acts indirectly on FOS/JUN.
  MAPK8/MAPK9/MAPK10 activates ITCH by phosphorylation.
  ITCH inhibits CFLAR.
  CFLAR inhibits CASP8/CASP10.
  CASP8/CASP10 activates CASP7 and CASP3.
  IKBKB phosphorylates NFKBIA.
  NFKBIA dissociates from NFKB1/RELA.
  NFKB1/RELA induces expression of CFLAR.
  MAP3K14 phosphorylates CHUK.
  MAP3K5 activates MAP2K7/MAP2K4.
  MAP3K8 activates MAP2K7/MAP2K4.
  MAP3K8 phosphorylates MAP2K1.
  MAP2K1 phosphorylates MAPK1/MAPK3.
  MAPK1/MAPK3 acts indirectly on RPS6KA4/RPS6KA5.
  ADAM17 binds RHBDF1/RHBDF2.
  RHBDF1/RHBDF2 binds FRMD8.
  RIPK1 binds RIPK3.
  RIPK3 phosphorylates MLKL.
  MLKL activates PGAM5.
  RIPK1 activates FADD by phosphorylation.
  FADD activates CASP8/CASP10.
  PGAM5 activates DNM1L by dephosphorylation.
  LTA/TNF activates TNFRSF1B.
  TNFRSF1B activates TRAF2 and DAB2IP.
  TNFRSF1B indirectly activates IRF1.
  TRAF2 activates PIK3CA group (PIK3CA, PIK3CB, PIK3CD, PIK3R1, PIK3R2, PIK3R3, P3R3URF-PIK3R3), MAP3K14 and BIRC2/BIRC3.
  MAP3K14 phosphorylates CHUK/IKBKB/IKBKG.
  CHUK/IKBKB/IKBKG phosphorylates NFKBIA.
  PIK3CA group acts indirectly on AKT3/AKT1/AKT2 (phosphorylation).
  BIRC2/BIRC3 activates RIPK1.
  RIPK1 activates MAP2K3.
  MAP2K3 phosphorylates MAPK14 group.
  DAB2IP acts indirectly on MAPK8/MAPK9/MAPK10.
  MAPK8/MAPK9/MAPK10 phosphorylates JUN.
  IRF1 induces expression of IFNB1.

Genes:
  AKT3 (10000): AKT serine/threonine kinase 3 [K04456; EC 2.7.11.1]
  DNM1L (10059): dynamin 1 like [K17065; EC 3.6.5.5]
  TAB1 (10454): TGF-beta activated kinase 1 (MAP3K7) binding protein 1 [K04403]
  CREB3 (10488): cAMP responsive element binding protein 3 [K09048]
  CEBPB (1051): CCAAT enhancer binding protein beta [K10048]
  P3R3URF-PIK3R3 (110117499): P3R3URF-PIK3R3 readthrough [K02649]
  RIPK3 (11035): receptor interacting serine/threonine kinase 3 [K08847; EC 2.7.11.1]
  CHUK (1147): component of inhibitor of nuclear factor kappa B kinase complex [K04467; EC 2.7.11.10]
  MAP3K8 (1326): mitogen-activated protein kinase kinase kinase 8 [K04415; EC 2.7.11.25]
  CREB1 (1385): cAMP responsive element binding protein 1 [K05870]
  ATF2 (1386): activating transcription factor 2 [K04450]
  ATF6B (1388): activating transcription factor 6 beta [K09049]
  MAPK14 (1432): mitogen-activated protein kinase 14 [K04441; EC 2.7.11.24]
  CSF1 (1435): colony stimulating factor 1 [K05453]
  CSF2 (1437): colony stimulating factor 2 [K05427]
  CREB3L4 (148327): cAMP responsive element binding protein 3 like 4 [K09048]
  DAB2IP (153090): DAB2 interacting protein [K19901]
  CYLD (1540): CYLD lysine 63 deubiquitinase [K08601; EC 3.4.19.12]
  JAG1 (182): jagged canonical Notch ligand 1 [K06052]
  EDN1 (1906): endothelin 1 [K16366]
  PGAM5 (192111): PGAM family member 5, mitochondrial serine/threonine protein phosphatase [K15637; EC 3.1.3.16]
  MLKL (197259): mixed lineage kinase domain like pseudokinase [K08849; EC 2.7.11.1]
  AKT1 (207): AKT serine/threonine kinase 1 [K04456; EC 2.7.11.1]
  AKT2 (208): AKT serine/threonine kinase 2 [K04456; EC 2.7.11.1]
  VEGFD (2277): vascular endothelial growth factor D [K05449]
  TAB2 (23118): TGF-beta activated kinase 1 (MAP3K7) binding protein 2 [K04404]
  FOS (2353): Fos proto-oncogene, AP-1 transcription factor subunit [K04379]
  TAB3 (257397): TGF-beta activated kinase 1 (MAP3K7) binding protein 3 [K12793]
  CXCL1 (2919): C-X-C motif chemokine ligand 1 [K05505]
  CXCL2 (2920): C-X-C motif chemokine ligand 2 [K05505]
  CXCL3 (2921): C-X-C motif chemokine ligand 3 [K05505]
  BIRC2 (329): baculoviral IAP repeat containing 2 [K16060]
  BIRC3 (330): baculoviral IAP repeat containing 3 [K16060]
  XIAP (331): X-linked inhibitor of apoptosis [K04725; EC 2.3.2.27]
  ICAM1 (3383): intercellular adhesion molecule 1 [K06490]
  IFNB1 (3456): interferon beta 1 [K05415]
  FAS (355): Fas cell surface death receptor [K04390]
  IKBKB (3551): inhibitor of nuclear factor kappa B kinase subunit beta [K07209; EC 2.7.11.10]
  IL1B (3553): interleukin 1 beta [K04519]
  IL6 (3569): interleukin 6 [K05405]
  IL15 (3600): interleukin 15 [K05433]
  CXCL10 (3627): C-X-C motif chemokine ligand 10 [K12671]
  IRF1 (3659): interferon regulatory factor 1 [K09444]
  JUN (3725): Jun proto-oncogene, AP-1 transcription factor subunit [K04448]
  JUNB (3726): JunB proto-oncogene, AP-1 transcription factor subunit [K09028]
  LIF (3976): LIF interleukin 6 family cytokine [K05419]
  LTA (4049): lymphotoxin alpha [K05468]
  MAP3K5 (4217): mitogen-activated protein kinase kinase kinase 5 [K04426; EC 2.7.11.25]
  MMP3 (4314): matrix metallopeptidase 3 [K01394; EC 3.4.24.17]
  MMP9 (4318): matrix metallopeptidase 9 [K01403; EC 3.4.24.35]
  MMP14 (4323): matrix metallopeptidase 14 [K07763; EC 3.4.24.80]
  ATF4 (468): activating transcription factor 4 [K04374]
  NFKB1 (4790): nuclear factor kappa B subunit 1 [K02580]
  NFKBIA (4792): NFKB inhibitor alpha [K04734]
  PIK3CA (5290): phosphatidylinositol-4,5-bisphosphate 3-kinase catalytic subunit alpha [K00922; EC 2.7.1.153]
  PIK3CB (5291): phosphatidylinositol-4,5-bisphosphate 3-kinase catalytic subunit beta [K00922; EC 2.7.1.153]
  PIK3CD (5293): phosphatidylinositol-4,5-bisphosphate 3-kinase catalytic subunit delta [K00922; EC 2.7.1.153]
  PIK3R1 (5295): phosphoinositide-3-kinase regulatory subunit 1 [K02649]
  PIK3R2 (5296): phosphoinositide-3-kinase regulatory subunit 2 [K02649]
  MAPK1 (5594): mitogen-activated protein kinase 1 [K04371; EC 2.7.11.24]
  MAPK3 (5595): mitogen-activated protein kinase 3 [K04371; EC 2.7.11.24]
  MAPK8 (5599): mitogen-activated protein kinase 8 [K04440; EC 2.7.11.24]
  MAPK11 (5600): mitogen-activated protein kinase 11 [K04441; EC 2.7.11.24]
  MAPK9 (5601): mitogen-activated protein kinase 9 [K04440; EC 2.7.11.24]
  MAPK10 (5602): mitogen-activated protein kinase 10 [K04440; EC 2.7.11.24]
  MAPK13 (5603): mitogen-activated protein kinase 13 [K04441; EC 2.7.11.24]
  MAP2K1 (5604): mitogen-activated protein kinase kinase 1 [K04368; EC 2.7.12.2]
  MAP2K3 (5606): mitogen-activated protein kinase kinase 3 [K04432; EC 2.7.12.2]
  MAP2K6 (5608): mitogen-activated protein kinase kinase 6 [K04433; EC 2.7.12.2]
  MAP2K7 (5609): mitogen-activated protein kinase kinase 7 [K04431; EC 2.7.12.2]
  PTGS2 (5743): prostaglandin-endoperoxide synthase 2 [K11987; EC 1.14.99.1]
  RELA (5970): RELA proto-oncogene, NF-kB subunit [K04735]
  BCL3 (602): BCL3 transcription coactivator [K09258]
  MAPK12 (6300): mitogen-activated protein kinase 12 [K04441; EC 2.7.11.24]
  CCL2 (6347): C-C motif chemokine ligand 2 [K14624]
  CCL5 (6352): C-C motif chemokine ligand 5 [K12499]
  CCL20 (6364): C-C motif chemokine ligand 20 [K14625]
  CXCL6 (6372): C-X-C motif chemokine ligand 6 [K05506]
  CXCL5 (6374): C-X-C motif chemokine ligand 5 [K05506]
  CX3CL1 (6376): C-X3-C motif chemokine ligand 1 [K05508]
  SELE (6401): selectin E [K06494]
  NOD2 (64127): nucleotide binding oligomerization domain containing 2 [K10165]
  MAP2K4 (6416): mitogen-activated protein kinase kinase 4 [K04430; EC 2.7.12.2]
  RHBDF1 (64285): rhomboid 5 homolog 1 [K27588]
  CREB3L2 (64764): cAMP responsive element binding protein 3 like 2 [K09048]
  ADAM17 (6868): ADAM metallopeptidase domain 17 [K06059; EC 3.4.24.86]
  MAP3K7 (6885): mitogen-activated protein kinase kinase kinase 7 [K04427; EC 2.7.11.25]
  TNF (7124): tumor necrosis factor [K03156]
  TNFAIP3 (7128): TNF alpha induced protein 3 [K11859; EC 3.4.19.12]
  TNFRSF1A (7132): TNF receptor superfamily member 1A [K03158]
  TNFRSF1B (7133): TNF receptor superfamily member 1B [K05141]
  TRAF1 (7185): TNF receptor associated factor 1 [K03172]
  TRAF2 (7186): TNF receptor associated factor 2 [K03173; EC 2.3.2.27]
  TRAF3 (7187): TNF receptor associated factor 3 [K03174]
  TRAF5 (7188): TNF receptor associated factor 5 [K09849]
  VCAM1 (7412): vascular cell adhesion molecule 1 [K06527]
  VEGFC (7424): vascular endothelial growth factor C [K05449]
  RHBDF2 (79651): rhomboid 5 homolog 2 [K27588]
  CASP3 (836): caspase 3 [K02187; EC 3.4.22.56]
  ITCH (83737): itchy E3 ubiquitin protein ligase [K05632; EC 2.3.2.26]
  FRMD8 (83786): FERM domain containing 8 [K23972]
  CASP7 (840): caspase 7 [K04397; EC 3.4.22.60]
  CASP8 (841): caspase 8 [K04398; EC 3.4.22.61]
  CASP10 (843): caspase 10 [K04400; EC 3.4.22.63]
  CREB3L3 (84699): cAMP responsive element binding protein 3 like 3 [K09048]
  PIK3R3 (8503): phosphoinositide-3-kinase regulatory subunit 3 [K02649]
  IKBKG (8517): inhibitor of nuclear factor kappa B kinase regulatory subunit gamma [K07210]
  TRADD (8717): TNFRSF1A associated via death domain [K03171]
  RIPK1 (8737): receptor interacting serine/threonine kinase 1 [K02861; EC 2.7.11.1]
  FADD (8772): Fas associated via death domain [K02373]
  IL18R1 (8809): interleukin 18 receptor 1 [K05173]
  CFLAR (8837): CASP8 and FADD like apoptosis regulator [K04724]
  RPS6KA4 (8986): ribosomal protein S6 kinase A4 [K16510; EC 2.7.11.1]
  MAP3K14 (9020): mitogen-activated protein kinase kinase kinase 14 [K04466; EC 2.7.11.25]
  SOCS3 (9021): suppressor of cytokine signaling 3 [K04696]
  CREB3L1 (90993): cAMP responsive element binding protein 3 like 1 [K09048]
  RPS6KA5 (9252): ribosomal protein S6 kinase A5 [K04445; EC 2.7.11.1]
  BAG4 (9530): BAG cochaperone 4 [K09558]
  CREB5 (9586): cAMP responsive element binding protein 5 [K09047]

Name of this pathway: TNF signaling pathway - Homo sapiens (human)
KEGG pathway hsa04668
Class: Environmental Information Processing > Signal transduction

Tumor necrosis factor (TNF), as a critical cytokine, can induce a wide range of intracellular signal pathways including apoptosis and cell survival as well as inflammation and immunity. Activated TNF is assembled to a homotrimer and binds to its receptors (TNFR1, TNFR2) resulting in the trimerization of TNFR1 or TNFR2. TNFR1 is expressed by nearly all cells and is the major receptor for TNF (also called TNF-alpha). In contrast, TNFR2 is expressed in limited cells such as CD4 and CD8 T lymphocytes, endothelial cells, microglia, oligodendrocytes, neuron subtypes, cardiac myocytes, thymocytes and human mesenchymal stem cells. It is the receptor for both TNF and LTA (also called TNF-beta). Upon binding of the ligand, TNFR mediates the association of some adaptor proteins such as TRADD or TRAF2, which in turn initiate recruitment of signal transducers. TNFR1 signaling induces activation of many genes, primarily controlled by two distinct pathways, NF-kappa B pathway and the MAPK cascade, or apoptosis and necroptosis. TNFR2 signaling activates NF-kappa B pathway including PI3K-dependent NF-kappa B pathway and JNK pathway leading to survival.

Network elements:
  Extrinsic apoptotic pathway (N00145): TNF -> TNFRSF1A -> (RIPK1+TRADD+TRAF2/5) -> FADD -> CASP8 -> (CASP3,CASP7)
  TNF-NFKB signaling pathway (N00151): TNF -> TNFRSF1A -> (RIPK1+TRADD+TRAF2/5) -> (TAB1/2/3+TAK1) -> IKK -> NFKBIA -> NFKB
  TNF-IRF1 signaling pathway (N00374): TNF -> TNFRSF1B -> IRF1 => IFNB1
  TNF-p38 signaling pathway (N00444): TNF -> TNFRSF1A -> (RIPK1+TRADD+TRAF2/5) -> (TAK1+TAB1/2) -> MKK3/6 -> MAPK14 -> MSK1/2 -> CREB
  TNF-JNK signaling pathway (N00446): TNF -> TNFRSF1A -> (RIPK1+TRADD+TRAF2/5) -> (TAK1+TAB1/2) -> MKK4/7 -> JNK -> AP1
  Regulation of extrinsic apoptotic pathway, XIAP (N01583): XIAP -| (RIPK1+RIPK3+FADD+CASP8)

Drugs:
  Thalidomide (JAN/USP/INN); Pirfenidone (JAN/USAN/INN); Ilomastat (USAN/INN); Marimastat (USAN/INN); Prinomastat (USAN/INN); Rebimastat (USAN/INN); Lenalidomide (JAN/USAN/INN); Lenercept (USAN/INN); Tebufelone (USAN/INN); Camobucol (USAN/INN); Elsibucol (USAN/INN); Mifamurtide (USAN); Succinobucol (USAN); Tasonermin (INN); Pomalidomide (JAN/USAN/INN); Lenalidomide hydrate (JAN); Gimsilumab (USAN/INN); Inarigivir soproxil (USAN); Quetmolimab (USAN); Opinercept (INN); Ordesekimab (USAN); Eclitasertib (USAN/INN); Dazukibart (USAN); Adalimumab fosimdesonide (USAN/INN); Falbikitug (USAN/INN); Flizasertib (USAN/INN); Ocadusertib (USAN)

Related pathways:
  MAPK signaling pathway; NF-kappa B signaling pathway; Ubiquitin mediated proteolysis; PI3K-Akt signaling pathway; Apoptosis

References:
  Chu WM. Tumor necrosis factor. Cancer Lett 328:222-5 (2013) doi:10.1016/j.canlet.2012.10.014
  Shuh M et al. Tumor Necrosis Factor-alpha: Life and Death of Hepatocytes During Liver Ischemia/Reperfusion Injury. Ochsner J 13:119-30 (2013)
  MacEwan DJ. TNF receptor subtype signalling: differences and cellular consequences. Cell Signal 14:477-92 (2002) doi:10.1016/S0898-6568(01)00262-5
  Newton K and Dixit VM. Signaling in innate immunity and inflammation. Cold Spring Harb Perspect Biol 4:a006049 (2012) doi:10.1101/cshperspect.a006049
  Pomerantz JL and Baltimore D. NF-kappaB activation by a signaling complex containing TRAF2, TANK and TBK1, a novel IKK-related kinase. EMBO J 18:6694-704 (1999) doi:10.1093/emboj/18.23.6694
  Naude PJ et al. Tumor necrosis factor receptor cross-talk. FEBS J 278:888-98 (2011) doi:10.1111/j.1742-4658.2011.08017.x
  Faustman D and Davis M. TNF receptor 2 pathway: drug target for autoimmune diseases. Nat Rev Drug Discov 9:482-93 (2010) doi:10.1038/nrd3030
  Chan FK et al. A role for tumor necrosis factor receptor-2 and receptor-interacting protein in programmed necrosis and antiviral responses. J Biol Chem 278:51613-21 (2003) doi:10.1074/jbc.M305633200
  Lee MY et al. iRhoms; Its Functions and Essential Roles. Biomol Ther (Seoul) 24:109-14 (2016) doi:10.4062/biomolther.2015.149
